MNXR133506: prostaglandin-F synthase

Reaction: Unknown (MNXM1104963) + NADP(+) (MNXM5) = Hydrindantin (MNXM164835) + NADPH (MNXM738702)
Not balanced or not checked.
Compounds:
- Unknown (MNXM1104963; sabiorkM:7)
- NADP(+) (MNXM5; chebi:58349), C21H25N7O17P3, charge -3, SMILES NC(=O)C1=CC=C[N+]([C@@H]2O[C@H](COP(=O)([O-])OP(=O)([O-])OC[C@H]3O[C@@H](N4C=NC5=C4N=CN=C5N)[C@H](OP(=O)([O-])[O-])[C@@H]3O)[C@@H](O)[C@H]2O)=C1
- Hydrindantin (MNXM164835; sabiorkM:22939), C18H10O6, charge 0, SMILES O=C1C2=CC=CC=C2C(=O)C1(O)C1(O)C(=O)C2=CC=CC=C2C1=O
- NADPH (MNXM738702; chebi:57783), C21H26N7O17P3, charge -4, SMILES NC(=O)C1=CN([C@@H]2O[C@H](COP(=O)([O-])OP(=O)([O-])OC[C@H]3O[C@@H](N4C=NC5=C4N=CN=C5N)[C@H](OP(=O)([O-])[O-])[C@@H]3O)[C@@H](O)[C@H]2O)C=CC1
EC numbers: 1.1.1.188 (prostaglandin-F synthase)

The same reaction in each source database:
- SABIO-RK 7832: H+ + NADPH + Hydrindantin = Unknown + NADP+
